# TRIM27
Organism: Homo sapiens
Identifier: P14373
Protein name: Zinc finger protein RFP

Regulation collected from pathway and interaction resources:
1. MAGEL2 (MAGE-like protein 2) activates TRIM27 [IntAct, SIGNOR; PMID 20864041, 26365382, 23452853]
2. BIRC6+RPS27A complex activates TRIM27 [SIGNOR; PMID 34199813]
3. BIRC6+UBA52 complex activates TRIM27 [SIGNOR; PMID 34199813]
4. BIRC6+UBB complex activates TRIM27 [SIGNOR; PMID 34199813]
5. BIRC6+UBC complex activates TRIM27 [SIGNOR; PMID 34199813]
6. RPS27A+UBE2A complex activates TRIM27 [SIGNOR; PMID 34199813]
7. RPS27A+UBE2B complex activates TRIM27 [SIGNOR; PMID 34199813]
8. RPS27A+UBE2C complex activates TRIM27 [SIGNOR; PMID 34199813]
9. RPS27A+UBE2D1 complex activates TRIM27 [SIGNOR; PMID 34199813]
10. RPS27A+UBE2D2 complex activates TRIM27 [SIGNOR; PMID 34199813]
11. RPS27A+UBE2D3 complex activates TRIM27 [SIGNOR; PMID 34199813]
12. RPS27A+UBE2D4 complex activates TRIM27 [SIGNOR; PMID 34199813]
13. RPS27A+UBE2E1 complex activates TRIM27 [SIGNOR; PMID 34199813]
14. RPS27A+UBE2E2 complex activates TRIM27 [SIGNOR; PMID 34199813]
15. RPS27A+UBE2E3 complex activates TRIM27 [SIGNOR; PMID 34199813]
16. RPS27A+UBE2G1 complex activates TRIM27 [SIGNOR; PMID 34199813]
17. RPS27A+UBE2G2 complex activates TRIM27 [SIGNOR; PMID 34199813]
18. RPS27A+UBE2H complex activates TRIM27 [SIGNOR; PMID 34199813]
19. RPS27A+UBE2I complex activates TRIM27 [SIGNOR; PMID 34199813]
20. RPS27A+UBE2J1 complex activates TRIM27 [SIGNOR; PMID 34199813]
21. RPS27A+UBE2J2 complex activates TRIM27 [SIGNOR; PMID 34199813]
22. RPS27A+UBE2K complex activates TRIM27 [SIGNOR; PMID 34199813]
23. RPS27A+UBE2L3 complex activates TRIM27 [SIGNOR; PMID 34199813]
24. RPS27A+UBE2L5 complex activates TRIM27 [SIGNOR; PMID 34199813]
25. RPS27A+UBE2L6 complex activates TRIM27 [SIGNOR; PMID 34199813]
26. RPS27A+UBE2M complex activates TRIM27 [SIGNOR; PMID 34199813]
27. RPS27A+UBE2N complex activates TRIM27 [SIGNOR; PMID 34199813]
28. RPS27A+UBE2NL complex activates TRIM27 [SIGNOR; PMID 34199813]
29. RPS27A+UBE2Q1 complex activates TRIM27 [SIGNOR; PMID 34199813]
30. RPS27A+UBE2Q2 complex activates TRIM27 [SIGNOR; PMID 34199813]
31. RPS27A+UBE2R2 complex activates TRIM27 [SIGNOR; PMID 34199813]
32. RPS27A+UBE2S complex activates TRIM27 [SIGNOR; PMID 34199813]
33. RPS27A+UBE2T complex activates TRIM27 [SIGNOR; PMID 34199813]
34. RPS27A+UBE2U complex activates TRIM27 [SIGNOR; PMID 34199813]
35. RPS27A+UBE2V1 complex activates TRIM27 [SIGNOR; PMID 34199813]
36. RPS27A+UBE2V2 complex activates TRIM27 [SIGNOR; PMID 34199813]
37. RPS27A+UBE2W complex activates TRIM27 [SIGNOR; PMID 34199813]
38. RPS27A+UBE2Z complex activates TRIM27 [SIGNOR; PMID 34199813]
39. UBA52+UBE2A complex activates TRIM27 [SIGNOR; PMID 34199813]
40. UBA52+UBE2B complex activates TRIM27 [SIGNOR; PMID 34199813]
41. UBA52+UBE2C complex activates TRIM27 [SIGNOR; PMID 34199813]
42. UBA52+UBE2D1 complex activates TRIM27 [SIGNOR; PMID 34199813]
43. UBA52+UBE2D2 complex activates TRIM27 [SIGNOR; PMID 34199813]
44. UBA52+UBE2D3 complex activates TRIM27 [SIGNOR; PMID 34199813]
45. UBA52+UBE2D4 complex activates TRIM27 [SIGNOR; PMID 34199813]
46. UBA52+UBE2E1 complex activates TRIM27 [SIGNOR; PMID 34199813]
47. UBA52+UBE2E2 complex activates TRIM27 [SIGNOR; PMID 34199813]
48. UBA52+UBE2E3 complex activates TRIM27 [SIGNOR; PMID 34199813]
49. UBA52+UBE2G1 complex activates TRIM27 [SIGNOR; PMID 34199813]
50. UBA52+UBE2G2 complex activates TRIM27 [SIGNOR; PMID 34199813]
51. UBA52+UBE2H complex activates TRIM27 [SIGNOR; PMID 34199813]
52. UBA52+UBE2I complex activates TRIM27 [SIGNOR; PMID 34199813]
53. UBA52+UBE2J1 complex activates TRIM27 [SIGNOR; PMID 34199813]
54. UBA52+UBE2J2 complex activates TRIM27 [SIGNOR; PMID 34199813]
55. UBA52+UBE2K complex activates TRIM27 [SIGNOR; PMID 34199813]
56. UBA52+UBE2L3 complex activates TRIM27 [SIGNOR; PMID 34199813]
57. UBA52+UBE2L5 complex activates TRIM27 [SIGNOR; PMID 34199813]
58. UBA52+UBE2L6 complex activates TRIM27 [SIGNOR; PMID 34199813]
59. UBA52+UBE2M complex activates TRIM27 [SIGNOR; PMID 34199813]
60. UBA52+UBE2N complex activates TRIM27 [SIGNOR; PMID 34199813]
61. UBA52+UBE2NL complex activates TRIM27 [SIGNOR; PMID 34199813]
62. UBA52+UBE2Q1 complex activates TRIM27 [SIGNOR; PMID 34199813]
63. UBA52+UBE2Q2 complex activates TRIM27 [SIGNOR; PMID 34199813]
64. UBA52+UBE2R2 complex activates TRIM27 [SIGNOR; PMID 34199813]
65. UBA52+UBE2S complex activates TRIM27 [SIGNOR; PMID 34199813]
66. UBA52+UBE2T complex activates TRIM27 [SIGNOR; PMID 34199813]
67. UBA52+UBE2U complex activates TRIM27 [SIGNOR; PMID 34199813]
68. UBA52+UBE2V1 complex activates TRIM27 [SIGNOR; PMID 34199813]
69. UBA52+UBE2V2 complex activates TRIM27 [SIGNOR; PMID 34199813]
70. UBA52+UBE2W complex activates TRIM27 [SIGNOR; PMID 34199813]
71. UBA52+UBE2Z complex activates TRIM27 [SIGNOR; PMID 34199813]
72. UBB+UBE2A complex activates TRIM27 [SIGNOR; PMID 34199813]
73. UBB+UBE2B complex activates TRIM27 [SIGNOR; PMID 34199813]
74. UBB+UBE2C complex activates TRIM27 [SIGNOR; PMID 34199813]
75. UBB+UBE2D1 complex activates TRIM27 [SIGNOR; PMID 34199813]
76. UBB+UBE2D2 complex activates TRIM27 [SIGNOR; PMID 34199813]
77. UBB+UBE2D3 complex activates TRIM27 [SIGNOR; PMID 34199813]
78. UBB+UBE2D4 complex activates TRIM27 [SIGNOR; PMID 34199813]
79. UBB+UBE2E1 complex activates TRIM27 [SIGNOR; PMID 34199813]
80. UBB+UBE2E2 complex activates TRIM27 [SIGNOR; PMID 34199813]
81. UBB+UBE2E3 complex activates TRIM27 [SIGNOR; PMID 34199813]
82. UBB+UBE2G1 complex activates TRIM27 [SIGNOR; PMID 34199813]
83. UBB+UBE2G2 complex activates TRIM27 [SIGNOR; PMID 34199813]
84. UBB+UBE2H complex activates TRIM27 [SIGNOR; PMID 34199813]
85. UBB+UBE2I complex activates TRIM27 [SIGNOR; PMID 34199813]
86. UBB+UBE2J1 complex activates TRIM27 [SIGNOR; PMID 34199813]
87. UBB+UBE2J2 complex activates TRIM27 [SIGNOR; PMID 34199813]
88. UBB+UBE2K complex activates TRIM27 [SIGNOR; PMID 34199813]
89. UBB+UBE2L3 complex activates TRIM27 [SIGNOR; PMID 34199813]
90. UBB+UBE2L5 complex activates TRIM27 [SIGNOR; PMID 34199813]
91. UBB+UBE2L6 complex activates TRIM27 [SIGNOR; PMID 34199813]
92. UBB+UBE2M complex activates TRIM27 [SIGNOR; PMID 34199813]
93. UBB+UBE2N complex activates TRIM27 [SIGNOR; PMID 34199813]
94. UBB+UBE2NL complex activates TRIM27 [SIGNOR; PMID 34199813]
95. UBB+UBE2Q1 complex activates TRIM27 [SIGNOR; PMID 34199813]
96. UBB+UBE2Q2 complex activates TRIM27 [SIGNOR; PMID 34199813]
97. UBB+UBE2R2 complex activates TRIM27 [SIGNOR; PMID 34199813]
98. UBB+UBE2S complex activates TRIM27 [SIGNOR; PMID 34199813]
99. UBB+UBE2T complex activates TRIM27 [SIGNOR; PMID 34199813]
100. UBB+UBE2U complex activates TRIM27 [SIGNOR; PMID 34199813]
101. UBB+UBE2V1 complex activates TRIM27 [SIGNOR; PMID 34199813]
102. UBB+UBE2V2 complex activates TRIM27 [SIGNOR; PMID 34199813]
103. UBB+UBE2W complex activates TRIM27 [SIGNOR; PMID 34199813]
104. UBB+UBE2Z complex activates TRIM27 [SIGNOR; PMID 34199813]
105. UBC+UBE2A complex activates TRIM27 [SIGNOR; PMID 34199813]
106. UBC+UBE2B complex activates TRIM27 [SIGNOR; PMID 34199813]
107. UBC+UBE2C complex activates TRIM27 [SIGNOR; PMID 34199813]
108. UBC+UBE2D1 complex activates TRIM27 [SIGNOR; PMID 34199813]
109. UBC+UBE2D2 complex activates TRIM27 [SIGNOR; PMID 34199813]
110. UBC+UBE2D3 complex activates TRIM27 [SIGNOR; PMID 34199813]
111. UBC+UBE2D4 complex activates TRIM27 [SIGNOR; PMID 34199813]
112. UBC+UBE2E1 complex activates TRIM27 [SIGNOR; PMID 34199813]
113. UBC+UBE2E2 complex activates TRIM27 [SIGNOR; PMID 34199813]
114. UBC+UBE2E3 complex activates TRIM27 [SIGNOR; PMID 34199813]
115. UBC+UBE2G1 complex activates TRIM27 [SIGNOR; PMID 34199813]
116. UBC+UBE2G2 complex activates TRIM27 [SIGNOR; PMID 34199813]
117. UBC+UBE2H complex activates TRIM27 [SIGNOR; PMID 34199813]
118. UBC+UBE2I complex activates TRIM27 [SIGNOR; PMID 34199813]
119. UBC+UBE2J1 complex activates TRIM27 [SIGNOR; PMID 34199813]
120. UBC+UBE2J2 complex activates TRIM27 [SIGNOR; PMID 34199813]
121. UBC+UBE2K complex activates TRIM27 [SIGNOR; PMID 34199813]
122. UBC+UBE2L3 complex activates TRIM27 [SIGNOR; PMID 34199813]
123. UBC+UBE2L5 complex activates TRIM27 [SIGNOR; PMID 34199813]
124. UBC+UBE2L6 complex activates TRIM27 [SIGNOR; PMID 34199813]
125. UBC+UBE2M complex activates TRIM27 [SIGNOR; PMID 34199813]
126. UBC+UBE2N complex activates TRIM27 [SIGNOR; PMID 34199813]
127. UBC+UBE2NL complex activates TRIM27 [SIGNOR; PMID 34199813]
128. UBC+UBE2Q1 complex activates TRIM27 [SIGNOR; PMID 34199813]
129. UBC+UBE2Q2 complex activates TRIM27 [SIGNOR; PMID 34199813]
130. UBC+UBE2R2 complex activates TRIM27 [SIGNOR; PMID 34199813]
131. UBC+UBE2S complex activates TRIM27 [SIGNOR; PMID 34199813]
132. UBC+UBE2T complex activates TRIM27 [SIGNOR; PMID 34199813]
133. UBC+UBE2U complex activates TRIM27 [SIGNOR; PMID 34199813]
134. UBC+UBE2V1 complex activates TRIM27 [SIGNOR; PMID 34199813]
135. UBC+UBE2V2 complex activates TRIM27 [SIGNOR; PMID 34199813]
136. UBC+UBE2W complex activates TRIM27 [SIGNOR; PMID 34199813]
137. UBC+UBE2Z complex activates TRIM27 [SIGNOR; PMID 34199813]
138. FOXP3 (Forkhead box protein P3) regulates transcription of TRIM27 [HTRIdb; PMID 20554955]
139. hsa-miR-30b* targets the mRNA of TRIM27 [miRTarBase; PMID 31921311]
140. hsa-miR-324-3p targets the mRNA of TRIM27 [miRTarBase; PMID 34632544]
141. Binding partners, no direction known: ABCF3 [HINT, IntAct; PMID 26871637, 21516116, 25416956]; ARHGEF3 [HuRI, IntAct; PMID 25416956, 29892012, 31515488, 32296183]; ARHGEF5 [HuRI, IntAct; PMID 25416956, 32296183]; ARMC7 [HuRI, IntAct; PMID 25416956, 32296183]; ATOSB [HuRI, IntAct; PMID 25416956, 29892012, 32296183]; ATPAF2 [HINT, IntAct; PMID 25910212, 25416956]; BABAM1 [HuRI, IntAct; PMID 25416956, 31515488, 32296183]; BAG1 [HINT, InnateDB, IntAct; PMID 26871637, 25416956, 31515488]; BAG5 [HuRI, IntAct; PMID 25416956, 32296183]; BEGAIN [HPRD, SPIKE; PMID 16189514]; BMP7 [HuRI, InnateDB, IntAct; PMID 25416956, 31515488, 32296183]; BYSL [HuRI, InnateDB, IntAct; PMID 25416956, 32296183]; CCDC102B [HuRI, IntAct; PMID 25416956, 32296183]; CDKL3 [HuRI, IntAct; PMID 25416956, 32296183]; CHD4 [HPRD, Lit-BM-17; PMID 14530259]; CLK2 [HINT, IntAct; PMID 32707033, 25416956]; CPNE2 [HuRI, IntAct; PMID 25416956, 32296183]; CWF19L2 [HuRI, IntAct; PMID 25416956, 32296183]; DDX6 [HuRI, IntAct; PMID 25416956, 32296183]; DMRT3 [HuRI, IntAct; PMID 25416956, 32296183]; DNMT1 [HPRD, SPIKE; PMID 16169070, 16713569]; EHHADH [HuRI, IntAct; PMID 25416956, 32296183]; EIF3D [HuRI, IntAct; PMID 25416956, 32296183]; EIF3E [HPRD, IntAct, Lit-BM-17; PMID 10504338]; EPC1 [HPRD, InnateDB; PMID 10976108]; ERCC3 [HuRI, IntAct; PMID 31515488, 32296183]; FBF1 [HPRD, SPIKE; PMID 16189514]; FBXW5 [HuRI, IntAct; PMID 25416956, 32296183]; FXYD6 [HPRD, SPIKE; PMID 16169070, 16713569]; GEM [HuRI, IntAct; PMID 25416956, 32296183]
142. Binding partners, no direction known: GFAP [HINT, IntAct; PMID 25910212, 25416956]; GFI1B [HPRD, SPIKE; PMID 16713569]; GNPDA2 [HuRI, IntAct; PMID 25416956, 29892012]; GPANK1 [HuRI, IntAct; PMID 25416956, 31515488, 32296183]; GSE1 [HuRI, IntAct; PMID 29892012, 32296183]; HGS [HINT, HuRI; PMID 26871637]; KAT14 [HuRI, IntAct; PMID 25416956, 32296183]; KCTD15 [HPRD, SPIKE; PMID 16169070, 16713569]; KCTD9 [HuRI, IntAct; PMID 25416956, 32296183]; LGALS14 [HuRI, IntAct; PMID 25416956, 32296183]; MAGEA11 [HPRD, SPIKE; PMID 16189514, 16713569]; MCOLN1 [HPRD, SPIKE; PMID 16169070, 16713569]; NCK2 [HuRI, IntAct; PMID 25416956, 32296183]; NDE1 [HINT, Lit-BM-17; PMID 33961781, 24722188, 26186194]; NDEL1 [HINT, HuRI, IntAct; PMID 33961781, 25416956, 32296183]; NEIL2 [HuRI, IntAct; PMID 25416956, 32296183]; NIF3L1 [HuRI, IntAct; PMID 21516116, 31515488, 32296183]; NOD2 [InnateDB, IntAct, Lit-BM-17; PMID 22829933]; NR1D2 [HuRI, IntAct; PMID 25416956, 31515488, 32296183]; NTAQ1 [HuRI, IntAct; PMID 25416956, 32296183]; NUDT21 [HuRI, IntAct; PMID 25416956, 32296183]; OAS1 [HINT, HuRI, IntAct; PMID 25910212, 25416956, 31515488, 32296183]; PIAS3 [HINT, Lit-BM-17; PMID 15907835, 31747314]; PIMREG [HINT, IntAct; PMID 26871637, 25416956]; POLE2 [HuRI, IntAct; PMID 25416956, 31515488, 32296183]; POLR1C [HuRI, IntAct; PMID 25416956, 32296183]; POLR3C [HuRI, IntAct; PMID 25416956, 32296183]; PPP1R18 [HuRI, IntAct; PMID 21516116, 25416956, 32296183]; PRAM1 [HINT, HPRD, Lit-BM-17; PMID 9570750]; PRPF31 [HINT, IntAct; PMID 25910212, 25416956, 27107012]
143. Binding partners, no direction known: PSMA1 [HuRI, IntAct; PMID 25416956, 32296183]; PSMB1 [HuRI, IntAct; PMID 25416956, 31515488, 32296183]; PSMB3 [HuRI, IntAct; PMID 25416956, 32296183]; PUS7L [HuRI, IntAct; PMID 25416956, 31515488, 32296183]; SCNM1 [HuRI, IntAct; PMID 25416956, 32296183]; SNRPA [HuRI, IntAct; PMID 25416956, 32296183]; SNRPB2 [HuRI, IntAct; PMID 25416956, 32296183]; STAMBPL1 [HuRI, IntAct; PMID 25416956, 32296183]; STK25 [HINT, IntAct; PMID 26871637, 25416956]; TCEA2 [HuRI, IntAct; PMID 25416956, 32296183]; TEAD4 [BioGRID, HINT, HuRI, IntAct; PMID 33993634, 26871637, 32296183]; TLE5 [InnateDB, IntAct; PMID 25416956, 31515488]; TRIM23 [HINT, HPRD, Lit-BM-17; PMID 11331580, 22493164]; TRIM27 [BioGRID, HINT, HPRD, IntAct, Lit-BM-17; PMID 9247190, 11331580, 17156811, 22829933, 25416956, 27107012, 19351825]; TRIM29 [HINT, HPRD, Lit-BM-17; PMID 11331580, 26496610]; TRIM32 [HINT, Lit-BM-17; PMID 11331580, 22493164]; TUFT1 [HINT, IntAct; PMID 36380570, 21516116, 25416956]; UBE2D1 [HINT, Lit-BM-17, SPIKE; PMID 21143188, 31747314, 33251042, 19549727]; UBE2D2 [HINT, Lit-BM-17, SPIKE; PMID 21143188, 29643511, 19549727]; UBE2D3 [HINT, Lit-BM-17, SPIKE; PMID 21143188, 35670107, 19549727]; UBE2D4 [HINT, Lit-BM-17, SPIKE; PMID 21143188, 19549727]; UBE2I [Lit-BM-17, SPIKE; PMID 19549727, 20972456]; UBE2K [HuRI, IntAct; PMID 27107012, 32296183, 32814053]; USP2 [HuRI, IntAct; PMID 25416956, 32296183]; USP7 [BioGRID, HINT, IntAct, Lit-BM-17; PMID 35753056, 26496610, 36243803, 24144979, 26365382, 23105109]; VPS25 [HuRI, IntAct; PMID 25416956, 29892012, 32296183]; XPA [HuRI, IntAct; PMID 25416956, 32296183]; ZBTB16 [HPRD, IntAct, SPIKE; PMID 16189514, 27107012, 16713569]; ZGPAT [HINT, HuRI, IntAct; PMID 26871637, 25416956, 31515488, 32296183]; ZNF417 [HuRI, IntAct; PMID 21516116, 25416956, 32296183]
144. Binding partners, no direction known: ZNF581 [HuRI, IntAct; PMID 25416956, 32296183]

Intercellular roles and location: intracellular